2 (S)-N-Methylcoclaurine <=> (+)-Tetrandrine
KEGG reaction R08459

## Equation
2 (S)-N-Methylcoclaurine <=> (+)-Tetrandrine

## Compounds
  (S)-N-Methylcoclaurine (C05176, C18H21NO3)
  (+)-Tetrandrine (C09654, C38H42N2O6)

## Substrate-product pairs
  (S)-N-Methylcoclaurine / (+)-Tetrandrine (RC00993)
  (S)-N-Methylcoclaurine / (+)-Tetrandrine (RC02300)

## Pathways
  Isoquinoline alkaloid biosynthesis (map00950)

## Comment
  radical coupling reaction
  incomplete reaction
